EC 5.3.1.1: triose-phosphate isomerase (BRENDA) (part 6 of 10)
Reaction: D-glyceraldehyde 3-phosphate = glycerone phosphate

Protein in Giardia intestinalis: studied in [Lopez-Velazquez 2004]; P36186 [Hernandez-Alcantara 2008, Enriquez-Flores 2008, Wierenga 2010]
Substrates and products in Giardia intestinalis: D-glyceraldehyde 3-phosphate <=> dihydroxyacetone phosphate [Lopez-Velazquez 2004, Wierenga 2010]; D-glyceraldehyde 3-phosphate -> dihydroxyacetone phosphate [Hernandez-Alcantara 2008, Enriquez-Flores 2008]
Inhibitors (-) in Giardia intestinalis: 2-Phosphoglycolate [Lopez-Velazquez 2004]; 2-carboxyethyl methanethiosulfonate (modifies four Cys per subunit of dimeric protein and induces 97% of inactivation. Inactivation does not affect secondary structure nor induce dimer dissociation. Cys modification decreases thermal stability of the enzyme) [Enriquez-Flores 2008]; 5,5'-dithio-bis(2-nitrobenzoic acid) (derivatizes four of the five Cys per subunit of dimeric protein, resulting in inactivation and dissociation of the dimer to stable monomers) [Enriquez-Flores 2008]; methyl methanethiosulfonate (derivatizes three of the five Cys per subunit of dimeric protein and induces 50% of inactivation. Inactivation does not affect secondary structure nor induce dimer dissociation. Cys modification decreases thermal stability of the enzyme) [Enriquez-Flores 2008]; bromohydroxyacetone phosphate (suicide inhibitor) [Wierenga 2010]; DL-glycidol phosphate (suicide inhibitor) [Wierenga 2010]
Ki in Giardia intestinalis: 0.043 mM for 2-Phosphoglycolate (25°C, pH 7.4, dimeric enzyme form) [Lopez-Velazquez 2004]
KM in Giardia intestinalis: 0.53 mM for D-glyceraldehyde 3-phosphate (25°C, pH 7.4, dimeric enzyme form) [Lopez-Velazquez 2004]; 0.87 mM for D-glyceraldehyde 3-phosphate (25°C, pH 7.4, tetrameric enzyme form) [Lopez-Velazquez 2004]; 1.1 mM for dihydroxyacetone phosphate (25°C, pH 7.4, dimeric enzyme form) [Lopez-Velazquez 2004]; 0.28 mM for D-glyceraldehyde 3-phosphate (mutant W162F) [Hernandez-Alcantara 2008]; 0.43 mM for D-glyceraldehyde 3-phosphate (mutant W196F) [Hernandez-Alcantara 2008]; 0.6 mM for D-glyceraldehyde 3-phosphate (mutant F12W) [Hernandez-Alcantara 2008]; 0.73 mM for D-glyceraldehyde 3-phosphate (mutant W75F/W162F/W196F) [Hernandez-Alcantara 2008]; 0.74 mM for D-glyceraldehyde 3-phosphate (mutant W75F) [Hernandez-Alcantara 2008]; 0.78 mM for D-glyceraldehyde 3-phosphate (wildtype) [Hernandez-Alcantara 2008]; 0.94 mM for D-glyceraldehyde 3-phosphate (mutant W173F) [Hernandez-Alcantara 2008]; 1 mM for D-glyceraldehyde 3-phosphate (mutant W162F/W173F/W196F) [Hernandez-Alcantara 2008]; 1.12 mM for D-glyceraldehyde 3-phosphate (mutant W75F/W162F/W173F) [Hernandez-Alcantara 2008]; 1.9 mM for D-glyceraldehyde 3-phosphate (mutant W75F/W173F/W196F) [Hernandez-Alcantara 2008]; 0.8 mM for D-glyceraldehyde 3-phosphate [Enriquez-Flores 2008]; 0.97 mM for D-glyceraldehyde 3-phosphate (presence of methyl methanethiosulfonate) [Enriquez-Flores 2008]; 8.6 mM for D-glyceraldehyde 3-phosphate (presence of 2-carboxyethyl methanethiosulfonate) [Enriquez-Flores 2008]
kcat in Giardia intestinalis: 267 s-1 for dihydroxyacetone phosphate (25°C, pH 7.4, dimeric enzyme form) [Lopez-Velazquez 2004]; 2450 s-1 for D-glyceraldehyde 3-phosphate (25°C, pH 7.4, tetrameric enzyme form) [Lopez-Velazquez 2004]; 4833 s-1 for D-glyceraldehyde 3-phosphate (25°C, pH 7.4, dimeric enzyme form) [Lopez-Velazquez 2004]; 3166 s-1 for D-glyceraldehyde 3-phosphate (mutant W162F/W173F/W196F) [Hernandez-Alcantara 2008]; 3333 s-1 for D-glyceraldehyde 3-phosphate (mutant W162F) [Hernandez-Alcantara 2008]; 3666 s-1 for D-glyceraldehyde 3-phosphate (mutant W75F/W162F/W173F) [Hernandez-Alcantara 2008]; 4166 s-1 for D-glyceraldehyde 3-phosphate (mutant W196F) [Hernandez-Alcantara 2008]; 4333 s-1 for D-glyceraldehyde 3-phosphate (mutant W75F/W173F/W196F) [Hernandez-Alcantara 2008]; 5500 s-1 for D-glyceraldehyde 3-phosphate (mutant F12W) [Hernandez-Alcantara 2008]; 6166 s-1 for D-glyceraldehyde 3-phosphate (mutant W173F) [Hernandez-Alcantara 2008]; 7166 s-1 for D-glyceraldehyde 3-phosphate (mutant W75F/W162F/W196F) [Hernandez-Alcantara 2008]; 7666 s-1 for D-glyceraldehyde 3-phosphate (wildtype) [Hernandez-Alcantara 2008]; 8000 s-1 for D-glyceraldehyde 3-phosphate (mutant W75F) [Hernandez-Alcantara 2008]; 1666 s-1 for D-glyceraldehyde 3-phosphate (presence of 2-carboxyethyl methanethiosulfonate) [Enriquez-Flores 2008]; 3166 s-1 for D-glyceraldehyde 3-phosphate (presence of methyl methanethiosulfonate) [Enriquez-Flores 2008]; 7666 s-1 for D-glyceraldehyde 3-phosphate [Enriquez-Flores 2008]
Specific activity in Giardia intestinalis: 3800 µmol/min/mg [Lopez-Velazquez 2004]
Localisation in Giardia intestinalis: cytoplasm [Lopez-Velazquez 2004]; cytosol [Wierenga 2010]
Source tissue in Giardia intestinalis: trophozoite [Lopez-Velazquez 2004]
Variants in Giardia intestinalis: F12W (mutant constructed for fluorescence studies, catalytic properties similar to wild-type) [Hernandez-Alcantara 2008]; W162F (mutant constructed for fluorescence studies, catalytic properties similar to wild-type) [Hernandez-Alcantara 2008]; W162F/W173F/W196F (mutant constructed for fluorescence studies, catalytic properties similar to wild-type) [Hernandez-Alcantara 2008]; W173F (mutant constructed for fluorescence studies, catalytic properties similar to wild-type) [Hernandez-Alcantara 2008]; W196F (mutant constructed for fluorescence studies, catalytic properties similar to wild-type) [Hernandez-Alcantara 2008]; W75F (mutant constructed for fluorescence quenching studies, catalytic properties similar to wild-type) [Hernandez-Alcantara 2008]; W75F/W162F/W173F (mutant constructed for fluorescence studies, catalytic properties similar to wild-type) [Hernandez-Alcantara 2008]; W75F/W162F/W196F (mutant constructed for fluorescence studies, catalytic properties similar to wild-type) [Hernandez-Alcantara 2008]; W75F/W173F/W196F (mutant constructed for fluorescence studies, catalytic properties similar to wild-type) [Hernandez-Alcantara 2008]
Subunits in Giardia intestinalis: dimer (2 * 27000, SDS-PAGE) [Lopez-Velazquez 2004]; tetramer results from covalent attachment of two dimers that conserve similar association constants between their constituent monomers [Lopez-Velazquez 2004]; tetramer (4 * 27000, SDS-PAGE) [Lopez-Velazquez 2004]; dimer (X-ray crystallography, only the TIM dimer is fully active) [Wierenga 2010]
Molecular weight in Giardia intestinalis: 27000 Da (2 * 27000, SDS-PAGE) [Lopez-Velazquez 2004]; 27000 Da (4 * 27000, SDS-PAGE) [Lopez-Velazquez 2004]; 55000 Da (dimer, gel filtration) [Lopez-Velazquez 2004]; 108000 Da (tetramer, gel filtration) [Lopez-Velazquez 2004]
pH optimum in Giardia intestinalis: 8 (optimum is near pH 8.0) [Wierenga 2010]
Crystal structure in Giardia intestinalis: determination of intrinsic fluorescence of wild-type and mutants lacking Trp residues, interpretation based on crystal structure. Fluorescence of all Trp residues is quenched by aromatic-aromatic interactions due to the proximity and orientation of the indole groups of Trp196 and Tro162. Quenching is also due to energy transfer to the charged resiudes that surround Trp75, Trp173, and Trp196 [Hernandez-Alcantara 2008]
Cloning in Giardia intestinalis: expression in Escherichia coli TOP10 [Lopez-Velazquez 2004]
Names used in Giardia intestinalis: GlTIM [Lopez-Velazquez 2004]; TIM [Wierenga 2010]; Triosephosphate isomerase [Wierenga 2010]

Protein in Trypanosoma brucei brucei: studied in [Malabanan 2011a, Zhai 2013, Malabanan 2011b]; P04789 [Wierenga 2010, Krause 2016, Rodriguez-Bolanos 2016, Diaz-Mazariegos 2018, Guzman-Luna 2017]
Natural substrates and products in Trypanosoma brucei brucei: D-glyceraldehyde 3-phosphate <=> dihydroxyacetone phosphate [Zhai 2013, Malabanan 2011b]; dihydroxyacetone phosphate <=> D-glyceraldehyde 3-phosphate [Zhai 2013, Malabanan 2011b]
Substrates and products in Trypanosoma brucei brucei: D-glyceraldehyde 3-phosphate <=> dihydroxyacetone phosphate [Malabanan 2011a, Wierenga 2010]; glycolaldehyde -> ? [Zhai 2013]; D-glyceraldehyde 3-phosphate -> dihydroxyacetone 3-phosphate [Rodriguez-Bolanos 2016]
Activators (+) in Trypanosoma brucei brucei: phosphite [Malabanan 2011a, Zhai 2013, Malabanan 2011b]
Inhibitors (-) in Trypanosoma brucei brucei: bromohydroxyacetone phosphate (suicide inhibitor) [Wierenga 2010]; DL-glycidol phosphate (suicide inhibitor) [Wierenga 2010]; 2-Phosphoglycolate (competitive inhibition) [Zhai 2013]; arsenate (competitive inhibition) [Zhai 2013]; methylmethane thiosulfonate (inactivation by sulfhydroxylation) [Diaz-Mazariegos 2018]
Ki in Trypanosoma brucei brucei: 0.055 mM for 2-Phosphoglycolate (wild type enzyme, in 30 mM triethanolamine buffer at pH 7.5 and 25°C) [Zhai 2013]; 0.14 mM for 2-Phosphoglycolate (mutant enzyme L7RM, in 30 mM triethanolamine buffer at pH 7.5 and 25°C) [Zhai 2013]; 4.6 mM for arsenate (wild type enzyme, in 30 mM triethanolamine buffer at pH 7.5 and 25°C) [Zhai 2013]; 10 mM for arsenate (mutant enzyme L7RM, in 30 mM triethanolamine buffer at pH 7.5 and 25°C) [Zhai 2013]
KM in Trypanosoma brucei brucei: 0.25 mM for D-glyceraldehyde 3-phosphate (wild type enzyme, in 100 mM TEA (pH 7.5), at 25°C) [Malabanan 2011a]; 0.7 mM for dihydroxyacetone phosphate (wild type enzyme, in 100 mM TEA (pH 7.5), at 25°C) [Malabanan 2011a]; 0.091 mM for D-glyceraldehyde 3-phosphate (mutant enzyme L7RM, in 30 mM triethanolamine buffer at pH 7.5 and 25°C) [Zhai 2013]; 0.25 mM for D-glyceraldehyde 3-phosphate (wild type enzyme, in 30 mM triethanolamine buffer at pH 7.5 and 25°C) [Zhai 2013]; 0.49 mM for dihydroxyacetone phosphate (mutant enzyme L7RM, in 30 mM triethanolamine buffer at pH 7.5 and 25°C) [Zhai 2013]; 0.7 mM for dihydroxyacetone phosphate (wild type enzyme, in 30 mM triethanolamine buffer at pH 7.5 and 25°C) [Zhai 2013]; 0.077 mM for dihydroxyacetone phosphate (mutant enzyme L232A, at pH 7.5 (30 mM triethanolamine), 25°C) [Malabanan 2011b]; 0.14 mM for D-glyceraldehyde 3-phosphate (mutant enzyme L232A, at pH 7.5 (30 mM triethanolamine), 25°C) [Malabanan 2011b]; 0.25 mM for D-glyceraldehyde 3-phosphate (wild type enzyme, at pH 7.5 (30 mM triethanolamine), 25°C) [Malabanan 2011b]; 0.7 mM for dihydroxyacetone phosphate (wild type enzyme, at pH 7.5 (30 mM triethanolamine), 25°C) [Malabanan 2011b]; 0.44 mM for D-glyceraldehyde 3-phosphate (wild-type, 25°C, pH not specified in the publication) [Rodriguez-Bolanos 2016]
kcat in Trypanosoma brucei brucei: 300 s-1 for dihydroxyacetone phosphate (wild type enzyme, in 100 mM TEA (pH 7.5), at 25°C) [Malabanan 2011a]; 2100 s-1 for D-glyceraldehyde 3-phosphate (wild type enzyme, in 100 mM TEA (pH 7.5), at 25°C) [Malabanan 2011a]; 6.5 s-1 for dihydroxyacetone phosphate (mutant enzyme L7RM, in 30 mM triethanolamine buffer at pH 7.5 and 25°C) [Zhai 2013]; 24 s-1 for D-glyceraldehyde 3-phosphate (mutant enzyme L7RM, in 30 mM triethanolamine buffer at pH 7.5 and 25°C) [Zhai 2013]; 300 s-1 for dihydroxyacetone phosphate (wild type enzyme, in 30 mM triethanolamine buffer at pH 7.5 and 25°C) [Zhai 2013]; 2100 s-1 for D-glyceraldehyde 3-phosphate (wild type enzyme, in 30 mM triethanolamine buffer at pH 7.5 and 25°C) [Zhai 2013]; 4.7 s-1 for dihydroxyacetone phosphate (mutant enzyme L232A, at pH 7.5 (30 mM triethanolamine), 25°C) [Malabanan 2011b]; 220 s-1 for D-glyceraldehyde 3-phosphate (mutant enzyme L232A, at pH 7.5 (30 mM triethanolamine), 25°C) [Malabanan 2011b]; 300 s-1 for dihydroxyacetone phosphate (wild type enzyme, at pH 7.5 (30 mM triethanolamine), 25°C) [Malabanan 2011b]; 2100 s-1 for D-glyceraldehyde 3-phosphate (wild type enzyme, at pH 7.5 (30 mM triethanolamine), 25°C) [Malabanan 2011b]; 6000 s-1 for D-glyceraldehyde 3-phosphate (wild-type, 25°C, pH not specified in the publication) [Rodriguez-Bolanos 2016]
kcat/KM in Trypanosoma brucei brucei: 430 mM-1 s-1 for dihydroxyacetone phosphate (wild type enzyme, in 100 mM TEA (pH 7.5), at 25°C) [Malabanan 2011a]; 8400 mM-1 s-1 for D-glyceraldehyde 3-phosphate (wild type enzyme, in 100 mM TEA (pH 7.5), at 25°C) [Malabanan 2011a]; 13 mM-1 s-1 for dihydroxyacetone phosphate (mutant enzyme L7RM, in 30 mM triethanolamine buffer at pH 7.5 and 25°C) [Zhai 2013]; 260 mM-1 s-1 for D-glyceraldehyde 3-phosphate (mutant enzyme L7RM, in 30 mM triethanolamine buffer at pH 7.5 and 25°C) [Zhai 2013]; 430 mM-1 s-1 for dihydroxyacetone phosphate (wild type enzyme, in 30 mM triethanolamine buffer at pH 7.5 and 25°C) [Zhai 2013]; 8400 mM-1 s-1 for D-glyceraldehyde 3-phosphate (wild type enzyme, in 30 mM triethanolamine buffer at pH 7.5 and 25°C) [Zhai 2013]; 61 mM-1 s-1 for dihydroxyacetone phosphate (mutant enzyme L232A, at pH 7.5 (30 mM triethanolamine), 25°C) [Malabanan 2011b]; 430 mM-1 s-1 for dihydroxyacetone phosphate (wild type enzyme, at pH 7.5 (30 mM triethanolamine), 25°C) [Malabanan 2011b]; 1500 mM-1 s-1 for D-glyceraldehyde 3-phosphate (mutant enzyme L232A, at pH 7.5 (30 mM triethanolamine), 25°C) [Malabanan 2011b]; 8400 mM-1 s-1 for D-glyceraldehyde 3-phosphate (wild type enzyme, at pH 7.5 (30 mM triethanolamine), 25°C) [Malabanan 2011b]; 13600 mM-1 s-1 for D-glyceraldehyde 3-phosphate (wild-type, 25°C, pH not specified in the publication) [Rodriguez-Bolanos 2016]
Localisation in Trypanosoma brucei brucei: cytosol [Wierenga 2010]
Variants in Trypanosoma brucei brucei: the monomeric form of TIM does not catalyze any reactions of D-glyceraldehyde 3-phosphate at the enzyme active site, either in the absence or in the presence of phosphite dianion [Malabanan 2011a]; P168A (the mutation results in 50fold decrease in kcat/Km for deprotonation of glycolaldehyde catalyzed by free enzyme) [Zhai 2013]; L232A (the mutation in a 6fold decrease in kcat/Km for the reversible isomerization of D-glyceraldehyde 3-phosphate to give dihydroxyacetone phosphate) [Malabanan 2011b]; E23G/A70T/S96F/A178V (mutant facilitates better growth of a Escherichia coli L-arabinose isomerase knockout strain in medium supplemented with 40 mM L-arabinose. Mutant shows increased thermostability) [Krause 2016]; Q65L (mutant facilitates better growth of a Escherichia coli L-arabinose isomerase knockout strain in medium supplemented with 40 mM L-arabinose. Mutant shows increased thermostability) [Krause 2016]; construction of mutants for interconversion of the behavior of the enzymes from Trypanosoma brucei brucei and Trypanosoma cruzi. To make Trypanosoma cruzi TIM reactivate with a Trypanosoma brucei brucei TIM-like behaviour you need to mutate the following amino acids: 18, 19, 20, 22, 23 and 26, and R2: 43, 46, 48, 49, 53, 56 and 57. To make a Trypanosoma brucei brucei TIM reactivate with a Trypanosoma cruzi TIM-like behaviour you need to mutate amino acids 18, 23, 26, 32, 33 and 34, and 43, 46, 48, 49, 53, 56 and 57 [Rodriguez-Bolanos 2016]; F28L/A100L/A115Q (mutant constructed to mimick the methylmethane sulfonate inactivation pattern of the Trypanosoma cruzi enzyme. Protein is similarly susceptibel to methylmethane sulfonate as the Trypanosoma cruzi enzyme) [Diaz-Mazariegos 2018]; analysis of chimera between Trypanosoma cruzi and Trypanosoma brucei brucei enzymes. The (betaalpha)2 motif of Trypanosoma cruzi TIM inserted into Trypanosoma brucei brucei TIM increases the kinetic stability. The presence of the (betaalpha)2 motif of Trypanosoma brucei brucei TIM inserted into Trypanosoma cruzi TIM gives a chimerical protein difficult to purify in soluble form and with a significantly reduced kinetic stability [Guzman-Luna 2017]; S43P (mutation increases the free energy of the transition state by 17.7 kJ/mol) [Guzman-Luna 2017]
Subunits in Trypanosoma brucei brucei: dimer (X-ray crystallography, only the TIM dimer is fully active) [Wierenga 2010]
pH optimum in Trypanosoma brucei brucei: 8 (optimum is near pH 8.0) [Wierenga 2010]
Crystal structure in Trypanosoma brucei brucei: structures of wild-type and mutants Q65L and E23G/A70T/S96F/A178V. Mutation Q65L contributes to small structural rearrangements near Asn11 of loop 1, which correlate with different ligand-binding properties. Its Leu65 side chain is involved in van der Waals interactions with neighbouring hydrophobic side-chain moieties [Krause 2016]
Cloning in Trypanosoma brucei brucei: expressed in Escherichia coli BL21 pLys S cells [Malabanan 2011a, Zhai 2013]
Purification in Trypanosoma brucei brucei: ammonium sulfate precipitation and CM-Sepharose column chromatography [Malabanan 2011a]; CM Sepharose column chromatography [Zhai 2013]
Application in Trypanosoma brucei brucei: analysis (systematic mutagenesis method to find critical residues for certain physico-chemical properties of a protein. The method is a shorter alternative to random mutagenesis, saturation mutagenesis or directed evolution to find multiple amino acids critical for certain properties of proteins) [Rodriguez-Bolanos 2016]
Names used in Trypanosoma brucei brucei: TIM [Malabanan 2011a, Wierenga 2010, Zhai 2013, Malabanan 2011b]; Triosephosphate isomerase [Malabanan 2011a, Wierenga 2010, Zhai 2013, Malabanan 2011b]

Protein in Trichomonas vaginalis: TVAG_497370 (A2EGX9), TVAG_096350 (A2FT29) (TVAG_096350 (A2FT29): isoform Tim2) [Jimenez-Sandoval 2017]; TVAG_497370 (A2EGX9), TVAG_096350 (A2FT29) [Miranda-Ozuna 2016]; TVAG_497370 (A2EGX9) [Lara-Gonzalez 2015]
Substrates and products in Trichomonas vaginalis: D-glyceraldehyde 3-phosphate -> dihydroxyacetone 3-phosphate [Jimenez-Sandoval 2017, Lara-Gonzalez 2015]
KM in Trichomonas vaginalis: 0.21 mM for D-glyceraldehyde 3-phosphate (wild-type, pH 7.4, 25°C) [Jimenez-Sandoval 2017]; 0.23 mM for D-glyceraldehyde 3-phosphate (wild-type, pH 7.4, 25°C) [Jimenez-Sandoval 2017, Lara-Gonzalez 2015]; 0.39 mM for D-glyceraldehyde 3-phosphate (mutant lacking loop 3, pH 7.4, 25°C) [Jimenez-Sandoval 2017]; 0.5 mM for D-glyceraldehyde 3-phosphate (mutant lacking loop 3, pH 7.4, 25°C) [Jimenez-Sandoval 2017]; 0.51 mM for D-glyceraldehyde 3-phosphate (mutant V45A, pH 7.4, 25°C) [Jimenez-Sandoval 2017]; 0.3 mM for D-glyceraldehyde 3-phosphate (mutant I45V, pH 7.4, 25°C) [Lara-Gonzalez 2015]; 0.32 mM for D-glyceraldehyde 3-phosphate (mutant I45L, pH 7.4, 25°C) [Lara-Gonzalez 2015]; 0.39 mM for D-glyceraldehyde 3-phosphate (mutant I45A, pH 7.4, 25°C) [Lara-Gonzalez 2015]; 0.52 mM for D-glyceraldehyde 3-phosphate (mutant I45F, pH 7.4, 25°C) [Lara-Gonzalez 2015]; 1.29 mM for D-glyceraldehyde 3-phosphate (mutant I45Y, pH 7.4, 25°C) [Lara-Gonzalez 2015]; 1.78 mM for D-glyceraldehyde 3-phosphate (mutant I45G, pH 7.4, 25°C) [Lara-Gonzalez 2015]
kcat in Trichomonas vaginalis: 0.31 s-1 for D-glyceraldehyde 3-phosphate (mutant lacking loop 3, pH 7.4, 25°C) [Jimenez-Sandoval 2017]; 1.5 s-1 for D-glyceraldehyde 3-phosphate (mutant lacking loop 3, pH 7.4, 25°C) [Jimenez-Sandoval 2017]; 76.7 s-1 for D-glyceraldehyde 3-phosphate (mutant V45A, pH 7.4, 25°C) [Jimenez-Sandoval 2017]; 1330 s-1 for D-glyceraldehyde 3-phosphate (wild-type, pH 7.4, 25°C) [Jimenez-Sandoval 2017, Lara-Gonzalez 2015]; 1373 s-1 for D-glyceraldehyde 3-phosphate (wild-type, pH 7.4, 25°C) [Jimenez-Sandoval 2017]; 15.7 s-1 for D-glyceraldehyde 3-phosphate (mutant I45Y, pH 7.4, 25°C) [Lara-Gonzalez 2015]; 17.7 s-1 for D-glyceraldehyde 3-phosphate (mutant I45F, pH 7.4, 25°C) [Lara-Gonzalez 2015]; 72.8 s-1 for D-glyceraldehyde 3-phosphate (mutant I45G, pH 7.4, 25°C) [Lara-Gonzalez 2015]; 78.3 s-1 for D-glyceraldehyde 3-phosphate (mutant I45A, pH 7.4, 25°C) [Lara-Gonzalez 2015]; 1650 s-1 for D-glyceraldehyde 3-phosphate (mutant I45V, pH 7.4, 25°C) [Lara-Gonzalez 2015]; 1900 s-1 for D-glyceraldehyde 3-phosphate (mutant I45L, pH 7.4, 25°C) [Lara-Gonzalez 2015]
kcat/KM in Trichomonas vaginalis: 0.62 mM-1 s-1 for D-glyceraldehyde 3-phosphate (mutant lacking loop 3, pH 7.4, 25°C) [Jimenez-Sandoval 2017]; 3.9 mM-1 s-1 for D-glyceraldehyde 3-phosphate (mutant lacking loop 3, pH 7.4, 25°C) [Jimenez-Sandoval 2017]; 149 mM-1 s-1 for D-glyceraldehyde 3-phosphate (mutant V45A, pH 7.4, 25°C) [Jimenez-Sandoval 2017]; 5833 mM-1 s-1 for D-glyceraldehyde 3-phosphate (wild-type, pH 7.4, 25°C) [Jimenez-Sandoval 2017, Lara-Gonzalez 2015]; 6333 mM-1 s-1 for D-glyceraldehyde 3-phosphate (wild-type, pH 7.4, 25°C) [Jimenez-Sandoval 2017]; 12.2 mM-1 s-1 for D-glyceraldehyde 3-phosphate (mutant I45Y, pH 7.4, 25°C) [Lara-Gonzalez 2015]; 33.3 mM-1 s-1 for D-glyceraldehyde 3-phosphate (mutant I45F, pH 7.4, 25°C) [Lara-Gonzalez 2015]; 40.8 mM-1 s-1 for D-glyceraldehyde 3-phosphate (mutant I45G, pH 7.4, 25°C) [Lara-Gonzalez 2015]; 198.3 mM-1 s-1 for D-glyceraldehyde 3-phosphate (mutant I45A, pH 7.4, 25°C) [Lara-Gonzalez 2015]; 5467 mM-1 s-1 for D-glyceraldehyde 3-phosphate (mutant I45V, pH 7.4, 25°C) [Lara-Gonzalez 2015]; 5867 mM-1 s-1 for D-glyceraldehyde 3-phosphate (mutant I45L, pH 7.4, 25°C) [Lara-Gonzalez 2015]
Function in Trichomonas vaginalis: physiological function (recombinant protein binds to laminin and fibronectin but not to plasminogen. Higher levels of adherence are detected in parasites grown under high-glucose conditions than in those grown under glucose-restricted conditions, and anti-TIM antibody inhibits the binding of Trichomonas vaginalis to laminin and fibronectin) [Miranda-Ozuna 2016]
Expression in Trichomonas vaginalis: up-regulated (overexpression under glucose-restricted conditions) [Miranda-Ozuna 2016]; up-regulated (overexpression under glucose-rich conditions) [Miranda-Ozuna 2016]
Localisation in Trichomonas vaginalis: cell surface [Miranda-Ozuna 2016]; cytoplasm [Miranda-Ozuna 2016]
Variants in Trichomonas vaginalis: I45A (39fold less active than wild-type. Mutant dissociates into stable monomers and assembles as catalytic competent dimer upon binding of the transition state substrate analog phosphoglycolohydroxamate) [Jimenez-Sandoval 2017]; a mutant lacking loop 3 is 1500fold less active than wild-type and dissociates into stable monomers. Upon binding of the transition state substrate analog phosphoglycolohydroxamate, mutant remains monomeric [Jimenez-Sandoval 2017]; a mutant lacking loop 3 is 9400fold less active than wild-type and dissociates into stable monomers. Upon binding of the transition state substrate analog phosphoglycolohydroxamate, mutant remains monomeric [Jimenez-Sandoval 2017]; V45A (29fold less active than wild-type. Mutant dissociates into stable monomers and assembles as catalytic competent dimer upon binding of the transition state substrate analog phosphoglycolohydroxamate) [Jimenez-Sandoval 2017]; I45A (29fold decrease in activity. Residue I45 controls the dimer-monomer equilibrium, mutant displays a dimer-monomer equilibrium and is stable) [Lara-Gonzalez 2015]; I45F (dimer-monomer equilibrium) [Lara-Gonzalez 2015]; I45G (142fold decrease in catalytic activity) [Lara-Gonzalez 2015]; I45L (dimeric, CD spectrum is identical to wild-type) [Lara-Gonzalez 2015]; I45V (dimeric, CD spectrum is identical to wild-type) [Lara-Gonzalez 2015]; I45W (insoluble) [Lara-Gonzalez 2015]; I45Y (monomeric, 479fold decrease in catalytic activity) [Lara-Gonzalez 2015]
Subunits in Trichomonas vaginalis: dimer (2 * 27000, calculated from sequence) [Lara-Gonzalez 2015]
Molecular weight in Trichomonas vaginalis: 54000 Da (gel filtration) [Lara-Gonzalez 2015]
Thermal stability in Trichomonas vaginalis: dimeric enzyme unfolds following a four state model denaturation process whereas monomeric variants follow a three state model [Lara-Gonzalez 2015]
Names used in Trichomonas vaginalis: TIM2 [Jimenez-Sandoval 2017, Miranda-Ozuna 2016]; TIM1 [Miranda-Ozuna 2016]

Protein in Leishmania mexicana: studied in [Kohl 1994, Ostoa-Saloma 1997, Kursula 2003, Olivares-Illana 2006]; P48499 [Kursula 2001, Alahuhta 2010, Wierenga 2010]
Reaction and mechanism in Leishmania mexicana: D-Glyceraldehyde 3-phosphate = glycerone phosphate (reaction mechanism via enediolate intermediate through proton abstraction by the catalytic base Glu167, overview) [Alahuhta 2010]
Natural substrates and products in Leishmania mexicana: D-Glyceraldehyde 3-phosphate <=> Glycerone phosphate (the reaction is essential in vivo) [Alahuhta 2010]
Substrates and products in Leishmania mexicana: D-Glyceraldehyde 3-phosphate -> Glycerone phosphate (r) [Kohl 1994]; D-Glyceraldehyde 3-phosphate -> Glycerone phosphate [Ostoa-Saloma 1997]; D-Glyceraldehyde 3-phosphate <=> Glycerone phosphate (triosephosphate isomerase is an enolizing enzyme, which catalyses the interconversion of dihydroxyacetone phosphate and D-glyceraldehyde-3-phosphate) [Alahuhta 2010]; the proton transfer reaction from PGH to the Glu167 side chain, when PGH becomes sequestered in the active site, active site modeling, overview [Alahuhta 2010]; D-glyceraldehyde 3-phosphate <=> dihydroxyacetone phosphate [Wierenga 2010]
Inhibitors (-) in Leishmania mexicana: methyl methanethiosulfonate (the sensitivity of enzyme from Trypanosoma cruzi is about 40times higher than that of Trypanosoma brucei and 200times higher than that of Leishmania mexicana) [Ostoa-Saloma 1997]; 2-(N-formyl-N-hydroxy)-aminoethyl phosphonate [Kursula 2001]; 2,2'-methylenebis(1,3-benzothiazole) (irreversible inactivation) [Olivares-Illana 2006]; 6,6'-bi-1,3-benzothiazole-2,2'-diamine (irreversible inactivation. Not inhibitory on human, yeast, chicken, Plasmodium falciparum, and Entamoeba histolytica enzyme) [Olivares-Illana 2006]; Phosphoglycolohydroxamate (the reaction-intermediate analogue binds to the active site with two hydrogen-bonding interactions between PGH and the Glu167 side-chain oxygen atoms) [Alahuhta 2010]; bromohydroxyacetone phosphate (suicide inhibitor) [Wierenga 2010]; DL-glycidol phosphate (suicide inhibitor) [Wierenga 2010]
Ki in Leishmania mexicana: 0.05 mM for 2-(N-formyl-N-hydroxy)-aminoethyl phosphonate [Kursula 2001]
KM in Leishmania mexicana: 0.3 mM for D-glyceraldehyde 3-phosphate (recombinant enzyme) [Kohl 1994]; 0.31 mM for D-glyceraldehyde 3-phosphate [Kohl 1994]; 1.1 mM for glycerone phosphate (glycerone phosphate) [Kohl 1994]; 1.3 mM for glycerone phosphate (recombinant enzyme) [Kohl 1994]; 0.9 mM for D-glyceraldehyde 3-phosphate [Ostoa-Saloma 1997]
kcat in Leishmania mexicana: 367 s-1 for glycerone phosphate [Kohl 1994]; 4000 s-1 for D-glyceraldehyde 3-phosphate [Kohl 1994]; 4170 s-1 for D-glyceraldehyde 3-phosphate (recombinant enzyme) [Kohl 1994]
Function in Leishmania mexicana: metabolism (the dimeric enzyme functions in the glycolytic pathway. In the glycolysis, the catalyzed interconversion reaction is important in the thermodynamically uphill direction of the synthesis of D-glyceraldehyde 3-phosphate) [Alahuhta 2010]
Localisation in Leishmania mexicana: glycosome [Kohl 1994]; cytosol [Wierenga 2010]
Source tissue in Leishmania mexicana: promastigote [Kohl 1994]
Variants in Leishmania mexicana: E65Q (the variant of Leishmania mexicana TIM has a much enhanced stability but its catalytic properties are the same as wild-type leishmanial TIM) [Alahuhta 2010]
Subunits in Leishmania mexicana: dimer (2 * 28000, SDS-PAGE) [Kohl 1994]; dimer [Ostoa-Saloma 1997]; dimer (structure comparisons, overview) [Alahuhta 2010]; dimer (X-ray crystallography, only the TIM dimer is fully active) [Wierenga 2010]
Molecular weight in Leishmania mexicana: 28000 Da (2 * 28000, SDS-PAGE) [Kohl 1994]; 44800 Da (recombinant enzyme, gel filtration) [Kohl 1994]
pH optimum in Leishmania mexicana: 7-8.5 [Ostoa-Saloma 1997]; 8 (optimum is near pH 8.0) [Wierenga 2010]
pH range in Leishmania mexicana: 6-9 (pH 6.0: about 60% of maximal activity, pH 9.0: about 50% of maximal activity) [Ostoa-Saloma 1997]
pH stability in Leishmania mexicana: 6.5-8.5 (20 h, stable) [Kohl 1994]
Thermal stability in Leishmania mexicana: 42 °C (stable for at least 30 min) [Kohl 1994]
Crystal structure in Leishmania mexicana: mutant enzyme E65Q, hanging drop vapor diffusion method, crystal structure of the enzyme complexed with 2-(N-formyl-N-hydroxy)-aminoethyl phosphonate [Kursula 2001]; crystal structure of triosephosphate isomerase complexed with 2-phosphoglycolate at 0.83-A resolution [Kursula 2003]; purified enzyme mutant E65Q in complex with reaction-intermediate analogue phosphoglycolohydroxamate, hanging drop method, TIM-PGH crystals are grown at room temperature, 0.004 ml of protein solution with 11 mg/ml protein in 20 mM Tris-HCl, pH 7.5, 25 mM NaCl, 10 mM PGH, 1 mM DTT, 1 mM EDTA, and 1 mM NaN3, are mixed with 0.004 ml of well solution containing 0.1M acetate, pH 5.0, 24% PEG6000, 1 mM DTT, 1 mM EDTA, and 1 mM NaN3, X-ray diffraction structure determination and analysis at 0.82 A resolution [Alahuhta 2010]
Cloning in Leishmania mexicana: overexpression in Escherichia coli [Kohl 1994]
Names used in Leishmania mexicana: TIM [Alahuhta 2010, Wierenga 2010]; Triosephosphate isomerase [Alahuhta 2010, Wierenga 2010]

References:
[Kohl 1994] Kohl, L.; Callens, M.; Wierenga, R.K.; Opperdoes, F.R.; Michels, P.A.M. Triose-phosphate isomerase of Leishmania mexicana mexicana. Cloning and characterization of the gene, overexpression in Escherichia coli and analysis of the protein (1994), Eur. J. Biochem., 220, 331-338.
[Ostoa-Saloma 1997] Ostoa-Saloma, P.; Garza-Ramos, G.; Ramirez, J.; Becker, I.; Berzunza, M.; Landa, A.; Gomez-Puyou, A.; Tuena de Gomez-Puyou, M.; Perez-Montfort, R. Cloning, expression, purification and characterization of triosephosphate isomerase from Trypanosoma cruzi (1997), Eur. J. Biochem., 244, 700-705.
[Kursula 2001] Kursula, I.; Partanen, S.; Lambeir, A.M.; Antonov, D.M.; Augustyns, K.; Wierenga, R.K. Structural determinants for ligand binding and catalysis of triosephosphate isomerase (2001), Eur. J. Biochem., 268, 5189-5196.
[Kursula 2003] Kursula, I.; Wierenga, R.K. Crystal structure of triosephosphate isomerase complexed with 2-phosphoglycolate at 0.83-A resolution (2003), J. Biol. Chem., 278, 9544-9551.
[Lopez-Velazquez 2004] Lopez-Velazquez, G.; Molina-Ortiz, D.; Cabrera, N.; Hernandez-Alcantara, G.; Peon-Peralta, J.; Yepez-Mulia, L.; Perez-Montfort, R.; Reyes-Vivas, H. An unusual triosephosphate isomerase from the early divergent eukaryote Giardia lamblia (2004), Proteins, 55, 824-834.
[Olivares-Illana 2006] Olivares-Illana, V.; Perez-Montfort, R.; Lopez-Calahorra, F.; Costas, M.; Rodriguez-Romero, A.; Tuena de Gomez-Puyou, M.; Gomez Puyou, A. Structural differences in triosephosphate isomerase from different species and discovery of a multitrypanosomatid inhibitor (2006), Biochemistry, 45, 2556-2560.
[Hernandez-Alcantara 2008] Hernandez-Alcantara, G.; Rodriguez-Romero, A.; Reyes-Vivas, H.; Peon, J.; Cabrera, N.; Ortiz, C.; Enriquez-Flores, S.; De la Mora-De la Mora, I.; Lopez-Velazquez, G. Unraveling the mechanisms of tryptophan fluorescence quenching in the triosephosphate isomerase from Giardia lamblia (2008), Biochim. Biophys. Acta, 1784, 1493-1500.
[Enriquez-Flores 2008] Enriquez-Flores, S.; Rodriguez-Romero, A.; Hernandez-Alcantara, G.; De la Mora-De la Mora, I.; Gutierrez-Castrellon, P.; Carvajal, K.; Lopez-Velazquez, G.; Reyes-Vivas, H. Species-specific inhibition of Giardia lamblia triosephosphate isomerase by localized perturbation of the homodimer (2008), Mol. Biochem. Parasitol., 157, 179-186.
[Alahuhta 2010] Alahuhta, M.; Wierenga, R.K. Atomic resolution crystallography of a complex of triosephosphate isomerase with a reaction-intermediate analog: new insight in the proton transfer reaction mechanism (2010), Proteins, 78, 1878-1888.
[Malabanan 2011a] Malabanan, M.M.; Go, M.K.; Amyes, T.L.; Richard, J.P. Wildtype and engineered monomeric triosephosphate isomerase from Trypanosoma brucei: partitioning of reaction intermediates in D2O and activation by phosphite Dianion (2011), Biochemistry, 50, 5767-5779.
[Wierenga 2010] Wierenga, R.K.; Kapetaniou, E.G.; Venkatesan, R. Triosephosphate isomerase: a highly evolved biocatalyst (2010), Cell. Mol. Life Sci., 67, 3961-3982.
[Zhai 2013] Zhai, X.; Amyes, T.L.; Wierenga, R.K.; Loria, J.P.; Richard, J.P. Structural mutations that probe the interactions between the catalytic and dianion activation sites of triosephosphate isomerase (2013), Biochemistry, 52, 5928-5940.
[Malabanan 2011b] Malabanan, M.M.; Amyes, T.L.; Richard, J.P. Mechanism for activation of triosephosphate isomerase by phosphite dianion: the role of a ligand-driven conformational change (2011), J. Am. Chem. Soc., 133, 16428-16431.
[Krause 2016] Krause, M.; Kiema, T.R.; Neubauer, P.; Wierenga, R.K. Crystal structures of two monomeric triosephosphate isomerase variants identified via a directed-evolution protocol selecting for L-arabinose isomerase activity (2016), Acta Crystallogr. Sect. F, 72, 490-499 .
[Jimenez-Sandoval 2017] Jimenez-Sandoval, P.; Vique-Sanchez, J.L.; Hidalgo, M.L.; Velazquez-Juarez, G.; Diaz-Quezada, C.; Arroyo-Navarro, L.F.; Moran, G.M.; Fattori, J.; Jessica Diaz-Salazar, A.; Rudino-Pinera, E.; Sotelo-Mundo, R.; Figueira, A.C.M.; Lara-Gonzalez, S.; Benitez-Cardoza, C.G.; Brieba, L.G. A competent catalytic active site is necessary for substrate induced dimer assembly in triosephosphate isomerase (2017), Biochim. Biophys. Acta, 1865, 1423-1432 .
[Miranda-Ozuna 2016] Miranda-Ozuna, J.F.; Hernandez-Garcia, M.S.; Brieba, L.G.; Benitez-Cardoza, C.G.; Ortega-Lopez, J.; Gonzalez-Robles, A.; Arroyo, R. The glycolytic enzyme triosephosphate isomerase of Trichomonas vaginalis is a surface-associated protein induced by glucose that functions as a laminin- and fibronectin-binding protein (2016), Infect. Immun., 84, 2878-2894 .
[Rodriguez-Bolanos 2016] Rodriguez-Bolanos, M.; Cabrera, N.; Perez-Montfort, R. Identification of the critical residues responsible for differential reactivation of the triosephosphate isomerases of two trypanosomes (2016), Open biology, 6, 160161 .
[Lara-Gonzalez 2015] Lara-Gonzalez, S.; Estrella, P.; Portillo, C.; Cruces, M.E.; Jimenez-Sandoval, P.; Fattori, J.; Migliorini-Figueira, A.C.; Lopez-Hidalgo, M.; Diaz-Quezada, C.; Lopez-Castillo, M.; Trasvina-Arenas, C.H.; Sanchez-Sandoval, E.; Gomez-Puyou, A.; Ortega-Lopez, J.; Arroyo, R.; Benitez-Cardoza, C.G.; Brieba, L. Substrate-induced dimerization of engineered monomeric variants of triosephosphate isomerase from Trichomonas vaginalis (2015), PLoS ONE, 10, e0141747 .
[Diaz-Mazariegos 2018] Diaz-Mazariegos, S.; Cabrera, N.; Perez-Montfort, R. Three unrelated and unexpected amino acids determine the susceptibility of the interface cysteine to a sulfhydryl reagent in the triosephosphate isomerases of two trypanosomes (2018), PLoS ONE, 13, e0189525 .
[Guzman-Luna 2017] Guzman-Luna, V.; Quezada, A.G.; Diaz-Salazar, A.J.; Cabrera, N.; Perez-Montfort, R.; Costas, M. The effect of specific proline residues on the kinetic stability of the triosephosphate isomerases of two trypanosomes (2017), Proteins, 85, 571-579 .